InsP3R1-HAP1A-Htt complex
Organism: Rattus norvegicus
Source: CORUM 5.0

Subunits:
Hap1
Htt
Itpr1